Text mining of the figure suggests these Homo sapiens genes: MBD2, CDK4, CDK6, CCND1, CCND2, TCF3, SOX2, NANOG, SLAIN1, TOB2, DAZAP2, LEFTY1, LEFTY2, NODAL

Caption: Main targets of miR-302/367 cluster. The miR-302-367 cluster plays a central role in maintaining ESC pluripotency and self-renewal by regulating different signaling pathways. The cytoplasmic mature miR-302/367 gene products positively regulate self-renewal by modulating G1/S transition through direct targeting of the cell cycle regulators, such as CYCLIN D1/D2 and CDK4/6. Additionally, they promote S phase entry via an alternative Rb-independent pathway. These mature miRNA products also maintain the pluripotency of ESCs by targeting Nodal/Activin inhibitors, such as LEFTY. They also promote BMP signaling through direct targeting of BMP inhibitors (TOB2, DAZAP2, and SLAIN1), thus maintain pluripotency by repressing neural differentiation. Moreover, miR-302/367 members promote reprogramming and iPS cell establishment through induction of global DNA demethylation by post-transcriptional suppression of epigenetic regulators such as AOF1/2, MECP1/2, and MBD2.
Paper: Pluripotency-Associated microRNAs in Early Vertebrate Embryos and Stem Cells. Pouneh Maraghechi, et al. Genes (Basel). 2023 Jul;14(7):1434. PMC10379376, F2
Pathway figure: Pluripotency-Associated microRNAs in Early Vertebrate Embryos and Stem Cells
